Caption: Synthesis of menthone-derived pyrimidine-urea compounds 4a-4s.
Paper: Synthesis and Antitumor Evaluation of Menthone-Derived Pyrimidine-Urea Compounds as Potential PI3K/Akt/mTOR Signaling Pathway Inhibitor. Mei Huang, et al. Front Chem. 2021;9:815531. PMC8852737, F1
Pathway figure: Synthesis and Antitumor Evaluation of Menthone-Derived Pyrimidine-Urea Compounds as Potential PI3K/Akt/mTOR Signaling Pathway Inhibitor
